A pathway in Homo sapiens.

Interactions (the order is not curated; it follows the arrows of the diagram):
1. RPS6KA2 leads to RPS6

Also drawn, without a connecting line: Large (60S) Subunit:RPL34:RPL4:RPL15:RPL35A:RPL7A:RPL10A:RPL32:RPL37A:RPL21:RPL17:RPL29:RPL8:RPL7:RPL3:RPL23A:RPL23:RPL11:RPL38:RPL18A:RPL19:RPL13:RPL6:RPL14:RPL22:RPL24:RPL35:RPL36A:RPL37:RPL36:RPL5:RPL18:UBA52:RPL41:RPL27:RPL9:MRPL19:RPL28:RPL31:RPL30:RPL39:RPL26:RPLP0:RPL10:RPL12:RPL27A:RPLP1:RPL13A:RPL3L:RPLP2 complex

Genes and proteins (88): RPL34, RPL4, RPS14, RPL15, RPL35A, RPS13, RPL7A, RPS9, RPS4Y1, RPL10A, RPL32, RPL37A, RPS10, FAU, RPL21, RPL17, RPL29, RPL8, RPL7, RPS3A, RPSA, RPL3, RPS7, RPS23, RPL23A, RPL23, RPL11, RPL38, RPL18A, RPS26, RPS15, RPS25, RPL19, RPL13, RPL6, RPS27, RPS15A, RPL14, RPS6KA6, RPS3, RPL22, RPS6KA2, RPS16, RPS2, RPS6KA1, RPL24, RPL35, RPL36A, RPS6KA3, RPL37, RPS8, RPS6, RPL36, RPL5, RPS21, RPL18, UBA52, RPL41, RPL27, RPS28, RPL9, MRPL19, RPS29, RPL28, RPS12, RPS18, RPS24, RPS19, RPL31, RPL30, RPL39, RPL26, RPLP0, RPL10, RPS4X, RPL12, RPS20, RPS5, RPS27A, RPS17, RPL27A, RPLP1, RPL13A, RPL3L, RPLP2, RPS11, RPS6KB2, RPS6KB1

This is the pathway: Cytoplasmic ribosomal proteins
Homo sapiens pathway, WikiPathways WP477
Classified as: ribosome biogenesis pathway

The contents of this pathway represents the ribosomal proteins involved in translation.

Proteins on this pathway have targeted assays available via the CPTAC Assay Portal

Notes on components:
- RPL4: also known as L1e. No E. coli homologue
- RPS4Y1: No E. coli homologue
- RPL32: Also known as S22e.
- RPS10: No E. coli homologue
- FAU: No E. coli homologue
- RPS3A: No E. coli homologue
- RPS7: No E. coli homologue
- RPS26: No E. coli homologue
- RPS25: No E. coli homologue
- RPS27: No E. coli homologue
- RPS8: No E. coli homologue
- RPS6: No E. coli homologue
- RPS21: No E. coli homologue
- RPS28: No E. coli homologue
- RPS12: No E. coli homologue
- RPS24: Also known as L33e. No E. coli homologue.
- RPS19: No E. coli homologue
- RPL30: Also known as L25e.
- RPS4X: No E. coli homologue
- RPL12: Also known as L16e. E. coli L11.
- RPS27A: No E. coli homologue
- RPS17: No E. coli homologue
- RPLP1: E. coli L7/L12
- RPLP2: E. coli L7/L12
References:
- Yoshihama M et al. (2002) The human ribosomal protein genes: sequencing and comparative analysis of 73 genes. Genome Res. PMID 11875025